# AR-NCOA4 complex

Organism: Homo sapiens
Source: CORUM
Cell line: DU145 cells
Purification: two hybrid; coimmunoprecipitation; far western blotting
Reference: PMID 8643607

NCOA4 also slightly induces the transcriptional activity of other steroid receptors such as estrogen receptor, glucocorticoid receptor, and progesterone receptor in DU145 cells.

Subunits (2):
- AR (androgen receptor): Androgen receptor
- NCOA4 (nuclear receptor coactivator 4): Nuclear receptor coactivator 4

Synonyms: AR-ARA70 complex
Functions: nucleus; response to testosterone; positive regulation of DNA-templated transcription; cellular response to steroid hormone stimulus
Drugs: Using chloramphenicol acetyltransferase experiments, it was shown that (the non-FDA approved drug) dihydrotestosterone (DHT) increases the activity of the AR-NCOA4 complex (PMID: 8643607).
